Glycolysis in Borreliella burgdorferi (strain ZS7) (Borrelia burgdorferi)

Class: Carbohydrate degradation

Sub-pathway: D-glyceraldehyde 3-phosphate and glycerone phosphate from D-glucose
Step 2 of 4: Glucose-6-phosphate isomerase, gene pgi (BbuZS7_0755), UniProt B7J0H6, EC 5.3.1.9
  alpha-D-glucose 6-phosphate = beta-D-fructose 6-phosphate [RHEA:11816]
  Location: Cytoplasm
  Evidence for the pathway: by sequence model

Sub-pathway: D-glyceraldehyde 3-phosphate from glycerone phosphate
Step 1 of 1: Triosephosphate isomerase, gene tpiA (BbuZS7_0056), UniProt B7J0Z1, EC 5.3.1.1
  D-glyceraldehyde 3-phosphate = dihydroxyacetone phosphate [RHEA:18585]
  Location: Cytoplasm
  Evidence for the pathway: by sequence model

Sub-pathway: pyruvate from D-glyceraldehyde 3-phosphate
Step 2 of 5: Phosphoglycerate kinase, gene pgk (BbuZS7_0057), UniProt B7J0Z2, EC 2.7.2.3
  (2R)-3-phosphoglycerate + ATP = (2R)-3-phospho-glyceroyl phosphate + ADP [RHEA:14801]
  Location: Cytoplasm
  Evidence for the pathway: by sequence model
Step 3 of 5: 2,3-bisphosphoglycerate-dependent phosphoglycerate mutase, gene gpmA (BbuZS7_0678), UniProt B7J2L3, EC 5.4.2.11
  (2R)-2-phosphoglycerate = (2R)-3-phosphoglycerate [RHEA:15901]
  Function: Catalyzes the interconversion of 2-phosphoglycerate and 3-phosphoglycerate.
  Evidence for the pathway: by sequence model
Step 4 of 5: Enolase, gene eno (BbuZS7_0341), UniProt B7J1R2, EC 4.2.1.11
  (2R)-2-phosphoglycerate = phosphoenolpyruvate + H2O [RHEA:10164]
  Cofactors: Mg(2+)
  Location: Cytoplasm. Secreted. Cell surface
  Function: Catalyzes the reversible conversion of 2-phosphoglycerate (2-PG) into phosphoenolpyruvate (PEP). It is essential for the degradation of carbohydrates via glycolysis.
  Evidence for the pathway: by sequence model
